MNXR128739: carboxylesterase

Reaction: H(+) (MNXM1) + acetate (MNXM26) + Glycerol 1,2-diacetate (MNXM727048) = triacetin (MNXM87689) + H2O (WATER)
Mass and charge balanced.
Compounds:
- H(+) (MNXM1; mnx:PROTON), H, charge 1, SMILES [H+]
- acetate (MNXM26; chebi:30089), C2H3O2, charge -1, SMILES CC(=O)[O-]
- Glycerol 1,2-diacetate (MNXM727048; chebi:173246), C7H12O5, charge 0, SMILES CC(=O)OCC(CO)OC(C)=O
- triacetin (MNXM87689; chebi:9661), C9H14O6, charge 0, SMILES CC(=O)OCC(COC(C)=O)OC(C)=O
- H2O (WATER; mnx:WATER), H2O, charge 0, SMILES [H]O[H]
EC numbers: 3.1.1.1 (carboxylesterase)

The same reaction in each source database:
- SABIO-RK 13568: H2O + Triacetin = Acetate + Diacetin
